Differential transcriptional responses to Ebola and Marburg virus infection in bat and human cells
Differential transcriptional responses to Ebola and Marburg virus infection in bat and human cells. Martin Hölzer, et al. Sci Rep. 2016;6:34589. PMC5054393, Figure 7

(A) The JAK/STAT pathway. The JAK/STAT pathway shows a common trend in expression levels: STAT1, STAT2 and JAK2 were up-regulated (↑) between 3 and 7 h p.i. and then down-regulated (↓) between 7 and 23 h p.i. in EBOV-infected HuH7 cells. The cytokine receptor IFNGR2 is not regulated between 3 and 7 h (=) and shows a 2X up-regulation between 7 and 23 h (2↑) (Figure ES6.22). (B) The PPP1R15A pathway. Growth arrest and DNA damage 34 (GADD34, officially known as PPP1R15A) can be rapidly induced by several types of cellular stress. In R06E-J cells, PPP1R15A was slightly up-regulated (2X) due to EBOV infection after 23 h; in HuH7 cells, we observed a strong up-regulation (45X) in EBOV-infected cells and no up-regulation in MARV-infected cells. (C) The DUSP pathway. DUSP1, 8 and 10 demonstrate the highest specificity for MAPKs (MAPK14 and MAPK8). DUSP1 is localized in the nucleus, whereas DUSP8 and DUSP10 are also available in the cytosol. The nuclear DUSPs are thought to be inducible phosphatases, and the implications of DUSPs during viral infections have been demonstrated for DUSP1, which is up-regulated during Epstein-Barr virus and vaccinia virus infections. In response to the vaccinia virus, DUSP1 is actively involved in antiviral countermeasures of the host cell via the regulation of MAPK phosphorylation. Legend. Boxes indicate up/down-regulation from 3 to 7 h and from 7 to 23 h p.i. in EBOV-infected HuH7 cells (red); MARV-infected HuH7 cells (green); and EBOV-infected R06E-J cells (blue). For cases where the expression level changed by more than 15%, an arrow indicates the direction of regulation (↑/↓). When the expression level changed by more than 100% (2-fold change in transcription), the number beside the arrow indicates the fold change. “=” indicates expression changes of <15%. Squares around gene names indicate differential expression within the HuH7 cell line (red), between EBOV- and MARV-infected cells (green) and between HuH7 and R06E-J cells (blue).

Possible Homo sapiens genes, matched automatically to the figure's text: TGFBR1, IFNGR2, JAK2, ZFYVE9, EP300, STAT2, STAT1, TGFB3, DUSP8, DUSP10, MTOR, DUSP16, ST13, MAPK8, DUSP4, MAPK3, MAPK1, DUSP1, DUSP5, PIM1
